# putative deaminase/isomerase
KEGG ortholog K02080
Symbol: agaI
EC: 3.5.99.-

Functional classification
- Enzymes > 5. Isomerases > 5.3  Intramolecular oxidoreductases > 5.3.1  Interconverting aldoses and ketoses, and related compounds > 5.3.1.-

Genes in model organisms
- Escherichia coli K-12 MG1655: agaI

Cross-references
- RN: R08365
- COG: COG0363
- GO: 0008786 0016861
